Relations of Homo sapiens CNIH3-AS2 in Comparative Toxicogenomics Database, through Pathway Commons

CNIH3-AS2 is affected by S-(1,2-dichlorovinyl)-L-cysteine [PMID 35811015]; lipopolysaccharide [PMID 35811015].